Organism: Pseudomonas aeruginosa PAO1
Source: RegPrecise 3
Regulator type: RNA regulatory element
Size: 2 genes in 2 operons
Method: comparative genomics reconstruction; positions are relative to the first gene's start codon

Regulated operons:
Operon COG2119
  Element: GCCCCGTCCTAGGGG... at -213 (score 24)
  COG2119 (PA4629): Probable transmembrane protein
Operon COG1971
  Element: GCCGGCCTTCCTTGG... at -176 (score 58.8)
  COG1971 (PA2910): Integral membrane protein

Regulon: yybP-ykoY regulon
Regulator family: RF00080
Regulog: yybP-ykoY - Pseudomonadaceae
